unm_swuv26b (ZFIN:ZDB-GENE-150729-26)
GO-CAM causal activity model. Organism: Danio rerio.

Annotated activities:
- ZDB-GENE-150729-26 acts causally upstream of or within liver development [PMID 25824031]
- ZDB-GENE-150729-26 acts causally upstream of or within digestive tract development [PMID 25824031]